CellML model: Mathematical Models of Ionic Transport in the Distal Tubule of the Rat

Publication: PMID 11457714

This CellML model is a description of Chang and Fujita's 2001 mathematical model of a H-ATPase in the distal tubule of the rat: it is one component of an overall model of acid/base transport in a distal tubule.
ABSTRACT: The purpose of this study is to develop a numerical model that simulates acid-base transport in rat distal tubule. We have previously reported a model that deals with transport of Na(+), K(+), Cl(-), and water in this nephron segment (Chang H and Fujita T. Am J Physiol Renal Physiol 276: F931-F951, 1999). In this study, we extend our previous model by incorporating buffer systems, new cell types, and new transport mechanisms. Specifically, the model incorporates bicarbonate, ammonium, and phosphate buffer systems; has cell types corresponding to intercalated cells; and includes the Na/H exchanger, H-ATPase, and anion exchanger. Incorporation of buffer systems has required the following modifications of model equations: new model equations are introduced to represent chemical equilibria of buffer partners [e.g., pH = pK(a) + log(10) (NH(3)/NH(4))], and the formulation of mass conservation is extended to take into account interconversion of buffer partners. Furthermore, finite rates of H(2)CO(3)-CO(2) interconversion are taken into account in modeling the bicarbonate buffer system. Owing to this treatment, the model can simulate the development of disequilibrium pH in the distal tubular fluid. For each new transporter, a state diagram has been constructed to simulate its transport kinetics. With appropriate assignment of maximal transport rates for individual transporters, the model predictions are in agreement with free-flow micropuncture experiments in terms of HCO reabsorption rate in the normal state as well as under the high bicarbonate load. Although the model cannot simulate all of the microperfusion experiments, especially those that showed a flow-dependent increase in HCO reabsorption, the model is consistent with those microperfusion experiments that showed HCO reabsorption rates similar to those in the free-flow micropuncture experiments. We conclude that it is possible to develop a numerical model of the rat distal tubule that simulates acid-base transport, as well as basic solute and water transport, on the basis of tubular geometry, physical principles, and transporter kinetics. Such a model would provide a useful means of integrating detailed kinetic properties of transporters and predicting macroscopic transport characteristics of this nephron segment under physiological and pathophysiological settings.
The original paper reference is cited below:
A numerical model of acid-base transport in rat distal tubule, Hangil Chang and Toshiro Fujita, 2001, American Journal of Physiology , 281, F222-F243. PubMed ID: 11457714 .

Component EH
  d(EH)/dtime = k1 * Ha * E + k4 * EH2 - (k2 * EH + k3 * Ha * EH)
Component EH2_
  d(EH2_)/dtime = k7 * H_ * EH_ + k11 * EH2 - (k8 * EH2_ + k12 * EH2_)
Component E
  d(E)/dtime = k10 * ADP_ * Pi_ * E_ + k2 * EH - (k1 * Ha * E + k9 * ATP_ * E)
Component E_
  d(E_)/dtime = k9 * ATP_ * E + k6 * EH_ - (k5 * H_ * E_ + k10 * ADP_ * Pi_ * E_)
Component EH_
  d(EH_)/dtime = k5 * H_ * E_ + k8 * EH2_ - (k6 * EH_ + k7 * H_ * EH_)
Component EH2
  d(EH2)/dtime = k3 * Ha * EH + k12 * EH2_ - (k4 * EH2 + k11 * EH2)
Component reaction_constants
  Ha = H * exp(F * (psi + psi_) / (R * T))